FZD2: innate immunity interactions
Curated in InnateDB. Organism: Homo sapiens.

- ZACN interacts with FZD2 (physical association). anti bait coimmunoprecipitation, epithelial cell, embryonic kidney cell line, PMID 26186194